4-(5-benzo(1,3)dioxol-5-yl-4-pyridin-2-yl-1H-imidazol-2-yl)benzamide (part 112 of 119)
Homo sapiens, Comparative Toxicogenomics Database, MeSH C459179

- [NOG protein co-treated with Valproic Acid co-treated with dorsomorphin co-treated with 4-(5-benzo(1,3)dioxol-5-yl-4-pyridin-2-yl-1H-imidazol-2-yl)benzamide] results in increased expression of RASL11B mRNA (PMID 27188386)
- [NOG protein co-treated with Valproic Acid co-treated with dorsomorphin co-treated with 4-(5-benzo(1,3)dioxol-5-yl-4-pyridin-2-yl-1H-imidazol-2-yl)benzamide] results in increased expression of RASL12 mRNA (PMID 27188386)
- [NOG protein co-treated with Valproic Acid co-treated with dorsomorphin co-treated with 4-(5-benzo(1,3)dioxol-5-yl-4-pyridin-2-yl-1H-imidazol-2-yl)benzamide] results in increased expression of RASSF3 mRNA (PMID 27188386)
- [NOG protein co-treated with Valproic Acid co-treated with dorsomorphin co-treated with 4-(5-benzo(1,3)dioxol-5-yl-4-pyridin-2-yl-1H-imidazol-2-yl)benzamide] results in increased expression of RASSF6 mRNA (PMID 27188386)
- [NOG protein co-treated with Valproic Acid co-treated with dorsomorphin co-treated with 4-(5-benzo(1,3)dioxol-5-yl-4-pyridin-2-yl-1H-imidazol-2-yl)benzamide] results in increased expression of RBFOX1 mRNA (PMID 27188386)
- [NOG protein co-treated with Valproic Acid co-treated with dorsomorphin co-treated with 4-(5-benzo(1,3)dioxol-5-yl-4-pyridin-2-yl-1H-imidazol-2-yl)benzamide] results in increased expression of RBM43 mRNA (PMID 27188386)
- [NOG protein co-treated with Valproic Acid co-treated with dorsomorphin co-treated with 4-(5-benzo(1,3)dioxol-5-yl-4-pyridin-2-yl-1H-imidazol-2-yl)benzamide] results in increased expression of RBM47 mRNA (PMID 27188386)
- [NOG protein co-treated with Valproic Acid co-treated with dorsomorphin co-treated with 4-(5-benzo(1,3)dioxol-5-yl-4-pyridin-2-yl-1H-imidazol-2-yl)benzamide] results in increased expression of RBMS3 mRNA (PMID 27188386)
- [NOG protein co-treated with Valproic Acid co-treated with dorsomorphin co-treated with 4-(5-benzo(1,3)dioxol-5-yl-4-pyridin-2-yl-1H-imidazol-2-yl)benzamide] results in increased expression of RBP1 mRNA (PMID 27188386)
- [NOG protein co-treated with Valproic Acid co-treated with dorsomorphin co-treated with 4-(5-benzo(1,3)dioxol-5-yl-4-pyridin-2-yl-1H-imidazol-2-yl)benzamide] results in increased expression of RBP7 mRNA (PMID 27188386)
- [NOG protein co-treated with Valproic Acid co-treated with dorsomorphin co-treated with 4-(5-benzo(1,3)dioxol-5-yl-4-pyridin-2-yl-1H-imidazol-2-yl)benzamide] results in increased expression of RBPMS2 mRNA (PMID 27188386)
- [NOG protein co-treated with Valproic Acid co-treated with dorsomorphin co-treated with 4-(5-benzo(1,3)dioxol-5-yl-4-pyridin-2-yl-1H-imidazol-2-yl)benzamide] results in increased expression of RBPMS mRNA (PMID 27188386)
- [NOG protein co-treated with Valproic Acid co-treated with dorsomorphin co-treated with 4-(5-benzo(1,3)dioxol-5-yl-4-pyridin-2-yl-1H-imidazol-2-yl)benzamide] results in increased expression of RCAN1 mRNA (PMID 27188386)
- [NOG protein co-treated with Valproic Acid co-treated with dorsomorphin co-treated with 4-(5-benzo(1,3)dioxol-5-yl-4-pyridin-2-yl-1H-imidazol-2-yl)benzamide] results in increased expression of RCN3 mRNA (PMID 27188386)
- [NOG protein co-treated with Valproic Acid co-treated with dorsomorphin co-treated with 4-(5-benzo(1,3)dioxol-5-yl-4-pyridin-2-yl-1H-imidazol-2-yl)benzamide] results in increased expression of RCSD1 mRNA (PMID 27188386)
- [NOG protein co-treated with Valproic Acid co-treated with dorsomorphin co-treated with 4-(5-benzo(1,3)dioxol-5-yl-4-pyridin-2-yl-1H-imidazol-2-yl)benzamide] results in increased expression of RDH10 mRNA (PMID 27188386)
- [NOG protein co-treated with Valproic Acid co-treated with dorsomorphin co-treated with 4-(5-benzo(1,3)dioxol-5-yl-4-pyridin-2-yl-1H-imidazol-2-yl)benzamide] results in increased expression of REEP1 mRNA (PMID 27188386)
- [NOG protein co-treated with Valproic Acid co-treated with dorsomorphin co-treated with 4-(5-benzo(1,3)dioxol-5-yl-4-pyridin-2-yl-1H-imidazol-2-yl)benzamide] results in increased expression of REEP5 mRNA (PMID 27188386)
- [NOG protein co-treated with Valproic Acid co-treated with dorsomorphin co-treated with 4-(5-benzo(1,3)dioxol-5-yl-4-pyridin-2-yl-1H-imidazol-2-yl)benzamide] results in increased expression of RELL1 mRNA (PMID 27188386)
- [NOG protein co-treated with Valproic Acid co-treated with dorsomorphin co-treated with 4-(5-benzo(1,3)dioxol-5-yl-4-pyridin-2-yl-1H-imidazol-2-yl)benzamide] results in increased expression of RELN mRNA (PMID 27188386)
- [NOG protein co-treated with Valproic Acid co-treated with dorsomorphin co-treated with 4-(5-benzo(1,3)dioxol-5-yl-4-pyridin-2-yl-1H-imidazol-2-yl)benzamide] results in increased expression of RERG mRNA (PMID 27188386)
- [NOG protein co-treated with Valproic Acid co-treated with dorsomorphin co-treated with 4-(5-benzo(1,3)dioxol-5-yl-4-pyridin-2-yl-1H-imidazol-2-yl)benzamide] results in increased expression of RET mRNA (PMID 27188386)
- [NOG protein co-treated with Valproic Acid co-treated with dorsomorphin co-treated with 4-(5-benzo(1,3)dioxol-5-yl-4-pyridin-2-yl-1H-imidazol-2-yl)benzamide] results in increased expression of RETREG1 mRNA (PMID 27188386)
- [NOG protein co-treated with Valproic Acid co-treated with dorsomorphin co-treated with 4-(5-benzo(1,3)dioxol-5-yl-4-pyridin-2-yl-1H-imidazol-2-yl)benzamide] results in increased expression of REXO2 mRNA (PMID 27188386)
- [NOG protein co-treated with Valproic Acid co-treated with dorsomorphin co-treated with 4-(5-benzo(1,3)dioxol-5-yl-4-pyridin-2-yl-1H-imidazol-2-yl)benzamide] results in increased expression of RFLNB mRNA (PMID 27188386)
- [NOG protein co-treated with Valproic Acid co-treated with dorsomorphin co-treated with 4-(5-benzo(1,3)dioxol-5-yl-4-pyridin-2-yl-1H-imidazol-2-yl)benzamide] results in increased expression of RFTN1 mRNA (PMID 27188386)
- [NOG protein co-treated with Valproic Acid co-treated with dorsomorphin co-treated with 4-(5-benzo(1,3)dioxol-5-yl-4-pyridin-2-yl-1H-imidazol-2-yl)benzamide] results in increased expression of RFTN2 mRNA (PMID 27188386)
- [NOG protein co-treated with Valproic Acid co-treated with dorsomorphin co-treated with 4-(5-benzo(1,3)dioxol-5-yl-4-pyridin-2-yl-1H-imidazol-2-yl)benzamide] results in increased expression of RFX2 mRNA (PMID 27188386)
- [NOG protein co-treated with Valproic Acid co-treated with dorsomorphin co-treated with 4-(5-benzo(1,3)dioxol-5-yl-4-pyridin-2-yl-1H-imidazol-2-yl)benzamide] results in increased expression of RGCC mRNA (PMID 27188386)
- [NOG protein co-treated with Valproic Acid co-treated with dorsomorphin co-treated with 4-(5-benzo(1,3)dioxol-5-yl-4-pyridin-2-yl-1H-imidazol-2-yl)benzamide] results in increased expression of RGL3 mRNA (PMID 27188386)
- [NOG protein co-treated with Valproic Acid co-treated with dorsomorphin co-treated with 4-(5-benzo(1,3)dioxol-5-yl-4-pyridin-2-yl-1H-imidazol-2-yl)benzamide] results in increased expression of RGS10 mRNA (PMID 27188386)
- [NOG protein co-treated with Valproic Acid co-treated with dorsomorphin co-treated with 4-(5-benzo(1,3)dioxol-5-yl-4-pyridin-2-yl-1H-imidazol-2-yl)benzamide] results in increased expression of RGS4 mRNA (PMID 27188386)
- [NOG protein co-treated with Valproic Acid co-treated with dorsomorphin co-treated with 4-(5-benzo(1,3)dioxol-5-yl-4-pyridin-2-yl-1H-imidazol-2-yl)benzamide] results in increased expression of RGS5 mRNA (PMID 27188386)
- [NOG protein co-treated with Valproic Acid co-treated with dorsomorphin co-treated with 4-(5-benzo(1,3)dioxol-5-yl-4-pyridin-2-yl-1H-imidazol-2-yl)benzamide] results in increased expression of RGS7 mRNA (PMID 27188386)
- [NOG protein co-treated with Valproic Acid co-treated with dorsomorphin co-treated with 4-(5-benzo(1,3)dioxol-5-yl-4-pyridin-2-yl-1H-imidazol-2-yl)benzamide] results in increased expression of RHOB mRNA (PMID 27188386)
- [NOG protein co-treated with Valproic Acid co-treated with dorsomorphin co-treated with 4-(5-benzo(1,3)dioxol-5-yl-4-pyridin-2-yl-1H-imidazol-2-yl)benzamide] results in increased expression of RHOBTB2 mRNA (PMID 27188386)
- [NOG protein co-treated with Valproic Acid co-treated with dorsomorphin co-treated with 4-(5-benzo(1,3)dioxol-5-yl-4-pyridin-2-yl-1H-imidazol-2-yl)benzamide] results in increased expression of RHOBTB3 mRNA (PMID 27188386)
- [NOG protein co-treated with Valproic Acid co-treated with dorsomorphin co-treated with 4-(5-benzo(1,3)dioxol-5-yl-4-pyridin-2-yl-1H-imidazol-2-yl)benzamide] results in increased expression of RHOF mRNA (PMID 27188386)
- [NOG protein co-treated with Valproic Acid co-treated with dorsomorphin co-treated with 4-(5-benzo(1,3)dioxol-5-yl-4-pyridin-2-yl-1H-imidazol-2-yl)benzamide] results in increased expression of RHOJ mRNA (PMID 27188386)
- [NOG protein co-treated with Valproic Acid co-treated with dorsomorphin co-treated with 4-(5-benzo(1,3)dioxol-5-yl-4-pyridin-2-yl-1H-imidazol-2-yl)benzamide] results in increased expression of RHOQ mRNA (PMID 27188386)
- [NOG protein co-treated with Valproic Acid co-treated with dorsomorphin co-treated with 4-(5-benzo(1,3)dioxol-5-yl-4-pyridin-2-yl-1H-imidazol-2-yl)benzamide] results in increased expression of RIGI mRNA (PMID 27188386)
- [NOG protein co-treated with Valproic Acid co-treated with dorsomorphin co-treated with 4-(5-benzo(1,3)dioxol-5-yl-4-pyridin-2-yl-1H-imidazol-2-yl)benzamide] results in increased expression of RIMBP2 mRNA (PMID 27188386)
- [NOG protein co-treated with Valproic Acid co-treated with dorsomorphin co-treated with 4-(5-benzo(1,3)dioxol-5-yl-4-pyridin-2-yl-1H-imidazol-2-yl)benzamide] results in increased expression of RIMS1 mRNA (PMID 27188386)
- [NOG protein co-treated with Valproic Acid co-treated with dorsomorphin co-treated with 4-(5-benzo(1,3)dioxol-5-yl-4-pyridin-2-yl-1H-imidazol-2-yl)benzamide] results in increased expression of RIMS2 mRNA (PMID 27188386)
- [NOG protein co-treated with Valproic Acid co-treated with dorsomorphin co-treated with 4-(5-benzo(1,3)dioxol-5-yl-4-pyridin-2-yl-1H-imidazol-2-yl)benzamide] results in increased expression of RIOX2 mRNA (PMID 27188386)
- [NOG protein co-treated with Valproic Acid co-treated with dorsomorphin co-treated with 4-(5-benzo(1,3)dioxol-5-yl-4-pyridin-2-yl-1H-imidazol-2-yl)benzamide] results in increased expression of RIPK4 mRNA (PMID 27188386)
- [NOG protein co-treated with Valproic Acid co-treated with dorsomorphin co-treated with 4-(5-benzo(1,3)dioxol-5-yl-4-pyridin-2-yl-1H-imidazol-2-yl)benzamide] results in increased expression of RIPOR2 mRNA (PMID 27188386)
- [NOG protein co-treated with Valproic Acid co-treated with dorsomorphin co-treated with 4-(5-benzo(1,3)dioxol-5-yl-4-pyridin-2-yl-1H-imidazol-2-yl)benzamide] results in increased expression of RLIM mRNA (PMID 27188386)
- [NOG protein co-treated with Valproic Acid co-treated with dorsomorphin co-treated with 4-(5-benzo(1,3)dioxol-5-yl-4-pyridin-2-yl-1H-imidazol-2-yl)benzamide] results in increased expression of RNASE4 mRNA (PMID 27188386)
- [NOG protein co-treated with Valproic Acid co-treated with dorsomorphin co-treated with 4-(5-benzo(1,3)dioxol-5-yl-4-pyridin-2-yl-1H-imidazol-2-yl)benzamide] results in increased expression of RND3 mRNA (PMID 27188386)
- [NOG protein co-treated with Valproic Acid co-treated with dorsomorphin co-treated with 4-(5-benzo(1,3)dioxol-5-yl-4-pyridin-2-yl-1H-imidazol-2-yl)benzamide] results in increased expression of RNF128 mRNA (PMID 27188386)
- [NOG protein co-treated with Valproic Acid co-treated with dorsomorphin co-treated with 4-(5-benzo(1,3)dioxol-5-yl-4-pyridin-2-yl-1H-imidazol-2-yl)benzamide] results in increased expression of RNF144B mRNA (PMID 27188386)
- [NOG protein co-treated with Valproic Acid co-treated with dorsomorphin co-treated with 4-(5-benzo(1,3)dioxol-5-yl-4-pyridin-2-yl-1H-imidazol-2-yl)benzamide] results in increased expression of RNF150 mRNA (PMID 27188386)
- [NOG protein co-treated with Valproic Acid co-treated with dorsomorphin co-treated with 4-(5-benzo(1,3)dioxol-5-yl-4-pyridin-2-yl-1H-imidazol-2-yl)benzamide] results in increased expression of RNF157 mRNA (PMID 27188386)
- [NOG protein co-treated with Valproic Acid co-treated with dorsomorphin co-treated with 4-(5-benzo(1,3)dioxol-5-yl-4-pyridin-2-yl-1H-imidazol-2-yl)benzamide] results in increased expression of RNF43 mRNA (PMID 27188386)
- [NOG protein co-treated with Valproic Acid co-treated with dorsomorphin co-treated with 4-(5-benzo(1,3)dioxol-5-yl-4-pyridin-2-yl-1H-imidazol-2-yl)benzamide] results in increased expression of RNFT1 mRNA (PMID 27188386)
- [NOG protein co-treated with Valproic Acid co-treated with dorsomorphin co-treated with 4-(5-benzo(1,3)dioxol-5-yl-4-pyridin-2-yl-1H-imidazol-2-yl)benzamide] results in increased expression of ROBO2 mRNA (PMID 27188386)
- [NOG protein co-treated with Valproic Acid co-treated with dorsomorphin co-treated with 4-(5-benzo(1,3)dioxol-5-yl-4-pyridin-2-yl-1H-imidazol-2-yl)benzamide] results in increased expression of ROR1 mRNA (PMID 27188386)
- [NOG protein co-treated with Valproic Acid co-treated with dorsomorphin co-treated with 4-(5-benzo(1,3)dioxol-5-yl-4-pyridin-2-yl-1H-imidazol-2-yl)benzamide] results in increased expression of ROR2 mRNA (PMID 27188386)
- [NOG protein co-treated with Valproic Acid co-treated with dorsomorphin co-treated with 4-(5-benzo(1,3)dioxol-5-yl-4-pyridin-2-yl-1H-imidazol-2-yl)benzamide] results in increased expression of RORA mRNA (PMID 27188386)
- [NOG protein co-treated with Valproic Acid co-treated with dorsomorphin co-treated with 4-(5-benzo(1,3)dioxol-5-yl-4-pyridin-2-yl-1H-imidazol-2-yl)benzamide] results in increased expression of RPL15 mRNA (PMID 27188386)
- [NOG protein co-treated with Valproic Acid co-treated with dorsomorphin co-treated with 4-(5-benzo(1,3)dioxol-5-yl-4-pyridin-2-yl-1H-imidazol-2-yl)benzamide] results in increased expression of RPL22L1 mRNA (PMID 27188386)
- [NOG protein co-treated with Valproic Acid co-treated with dorsomorphin co-treated with 4-(5-benzo(1,3)dioxol-5-yl-4-pyridin-2-yl-1H-imidazol-2-yl)benzamide] results in increased expression of RPP25 mRNA (PMID 27188386)
- [NOG protein co-treated with Valproic Acid co-treated with dorsomorphin co-treated with 4-(5-benzo(1,3)dioxol-5-yl-4-pyridin-2-yl-1H-imidazol-2-yl)benzamide] results in increased expression of RPP40 mRNA (PMID 27188386)
- [NOG protein co-treated with Valproic Acid co-treated with dorsomorphin co-treated with 4-(5-benzo(1,3)dioxol-5-yl-4-pyridin-2-yl-1H-imidazol-2-yl)benzamide] results in increased expression of RPRML mRNA (PMID 27188386)
- [NOG protein co-treated with Valproic Acid co-treated with dorsomorphin co-treated with 4-(5-benzo(1,3)dioxol-5-yl-4-pyridin-2-yl-1H-imidazol-2-yl)benzamide] results in increased expression of RPRM mRNA (PMID 27188386)
- [NOG protein co-treated with Valproic Acid co-treated with dorsomorphin co-treated with 4-(5-benzo(1,3)dioxol-5-yl-4-pyridin-2-yl-1H-imidazol-2-yl)benzamide] results in increased expression of RPS24 mRNA (PMID 27188386)
- [NOG protein co-treated with Valproic Acid co-treated with dorsomorphin co-treated with 4-(5-benzo(1,3)dioxol-5-yl-4-pyridin-2-yl-1H-imidazol-2-yl)benzamide] results in increased expression of RPS27L mRNA (PMID 27188386)
- [NOG protein co-treated with Valproic Acid co-treated with dorsomorphin co-treated with 4-(5-benzo(1,3)dioxol-5-yl-4-pyridin-2-yl-1H-imidazol-2-yl)benzamide] results in increased expression of RPUSD3 mRNA (PMID 27188386)
- [NOG protein co-treated with Valproic Acid co-treated with dorsomorphin co-treated with 4-(5-benzo(1,3)dioxol-5-yl-4-pyridin-2-yl-1H-imidazol-2-yl)benzamide] results in increased expression of RRAGD mRNA (PMID 27188386)
- [NOG protein co-treated with Valproic Acid co-treated with dorsomorphin co-treated with 4-(5-benzo(1,3)dioxol-5-yl-4-pyridin-2-yl-1H-imidazol-2-yl)benzamide] results in increased expression of RRBP1 mRNA (PMID 27188386)
- [NOG protein co-treated with Valproic Acid co-treated with dorsomorphin co-treated with 4-(5-benzo(1,3)dioxol-5-yl-4-pyridin-2-yl-1H-imidazol-2-yl)benzamide] results in increased expression of RREB1 mRNA (PMID 27188386)
- [NOG protein co-treated with Valproic Acid co-treated with dorsomorphin co-treated with 4-(5-benzo(1,3)dioxol-5-yl-4-pyridin-2-yl-1H-imidazol-2-yl)benzamide] results in increased expression of RRP15 mRNA (PMID 27188386)
- [NOG protein co-treated with Valproic Acid co-treated with dorsomorphin co-treated with 4-(5-benzo(1,3)dioxol-5-yl-4-pyridin-2-yl-1H-imidazol-2-yl)benzamide] results in increased expression of RRS1 mRNA (PMID 27188386)
- [NOG protein co-treated with Valproic Acid co-treated with dorsomorphin co-treated with 4-(5-benzo(1,3)dioxol-5-yl-4-pyridin-2-yl-1H-imidazol-2-yl)benzamide] results in increased expression of RSU1 mRNA (PMID 27188386)
- [NOG protein co-treated with Valproic Acid co-treated with dorsomorphin co-treated with 4-(5-benzo(1,3)dioxol-5-yl-4-pyridin-2-yl-1H-imidazol-2-yl)benzamide] results in increased expression of RTN2 mRNA (PMID 27188386)
- [NOG protein co-treated with Valproic Acid co-treated with dorsomorphin co-treated with 4-(5-benzo(1,3)dioxol-5-yl-4-pyridin-2-yl-1H-imidazol-2-yl)benzamide] results in increased expression of RTN4IP1 mRNA (PMID 27188386)
- [NOG protein co-treated with Valproic Acid co-treated with dorsomorphin co-treated with 4-(5-benzo(1,3)dioxol-5-yl-4-pyridin-2-yl-1H-imidazol-2-yl)benzamide] results in increased expression of RUBCNL mRNA (PMID 27188386)
- [NOG protein co-treated with Valproic Acid co-treated with dorsomorphin co-treated with 4-(5-benzo(1,3)dioxol-5-yl-4-pyridin-2-yl-1H-imidazol-2-yl)benzamide] results in increased expression of RUFY2 mRNA (PMID 27188386)
- [NOG protein co-treated with Valproic Acid co-treated with dorsomorphin co-treated with 4-(5-benzo(1,3)dioxol-5-yl-4-pyridin-2-yl-1H-imidazol-2-yl)benzamide] results in increased expression of RUNDC3B mRNA (PMID 27188386)
- [NOG protein co-treated with Valproic Acid co-treated with dorsomorphin co-treated with 4-(5-benzo(1,3)dioxol-5-yl-4-pyridin-2-yl-1H-imidazol-2-yl)benzamide] results in increased expression of RUNX1T1 mRNA (PMID 27188386)
- [NOG protein co-treated with Valproic Acid co-treated with dorsomorphin co-treated with 4-(5-benzo(1,3)dioxol-5-yl-4-pyridin-2-yl-1H-imidazol-2-yl)benzamide] results in increased expression of RUNX2 mRNA (PMID 27188386)
- [NOG protein co-treated with Valproic Acid co-treated with dorsomorphin co-treated with 4-(5-benzo(1,3)dioxol-5-yl-4-pyridin-2-yl-1H-imidazol-2-yl)benzamide] results in increased expression of RUNX3 mRNA (PMID 27188386)
- [NOG protein co-treated with Valproic Acid co-treated with dorsomorphin co-treated with 4-(5-benzo(1,3)dioxol-5-yl-4-pyridin-2-yl-1H-imidazol-2-yl)benzamide] results in increased expression of S100A10 mRNA (PMID 27188386)
- [NOG protein co-treated with Valproic Acid co-treated with dorsomorphin co-treated with 4-(5-benzo(1,3)dioxol-5-yl-4-pyridin-2-yl-1H-imidazol-2-yl)benzamide] results in increased expression of S100A11 mRNA (PMID 27188386)
- [NOG protein co-treated with Valproic Acid co-treated with dorsomorphin co-treated with 4-(5-benzo(1,3)dioxol-5-yl-4-pyridin-2-yl-1H-imidazol-2-yl)benzamide] results in increased expression of S100A14 mRNA (PMID 27188386)
- [NOG protein co-treated with Valproic Acid co-treated with dorsomorphin co-treated with 4-(5-benzo(1,3)dioxol-5-yl-4-pyridin-2-yl-1H-imidazol-2-yl)benzamide] results in increased expression of S100A4 mRNA (PMID 27188386)
- [NOG protein co-treated with Valproic Acid co-treated with dorsomorphin co-treated with 4-(5-benzo(1,3)dioxol-5-yl-4-pyridin-2-yl-1H-imidazol-2-yl)benzamide] results in increased expression of S100A6 mRNA (PMID 27188386)
- [NOG protein co-treated with Valproic Acid co-treated with dorsomorphin co-treated with 4-(5-benzo(1,3)dioxol-5-yl-4-pyridin-2-yl-1H-imidazol-2-yl)benzamide] results in increased expression of S100A8 mRNA (PMID 27188386)
- [NOG protein co-treated with Valproic Acid co-treated with dorsomorphin co-treated with 4-(5-benzo(1,3)dioxol-5-yl-4-pyridin-2-yl-1H-imidazol-2-yl)benzamide] results in increased expression of S100B mRNA (PMID 27188386)
- [NOG protein co-treated with Valproic Acid co-treated with dorsomorphin co-treated with 4-(5-benzo(1,3)dioxol-5-yl-4-pyridin-2-yl-1H-imidazol-2-yl)benzamide] results in increased expression of S1PR5 mRNA (PMID 27188386)
- [NOG protein co-treated with Valproic Acid co-treated with dorsomorphin co-treated with 4-(5-benzo(1,3)dioxol-5-yl-4-pyridin-2-yl-1H-imidazol-2-yl)benzamide] results in increased expression of SAMD4A mRNA (PMID 27188386)
- [NOG protein co-treated with Valproic Acid co-treated with dorsomorphin co-treated with 4-(5-benzo(1,3)dioxol-5-yl-4-pyridin-2-yl-1H-imidazol-2-yl)benzamide] results in increased expression of SAMHD1 mRNA (PMID 27188386)
- [NOG protein co-treated with Valproic Acid co-treated with dorsomorphin co-treated with 4-(5-benzo(1,3)dioxol-5-yl-4-pyridin-2-yl-1H-imidazol-2-yl)benzamide] results in increased expression of SAR1B mRNA (PMID 27188386)
- [NOG protein co-treated with Valproic Acid co-treated with dorsomorphin co-treated with 4-(5-benzo(1,3)dioxol-5-yl-4-pyridin-2-yl-1H-imidazol-2-yl)benzamide] results in increased expression of SAT1 mRNA (PMID 27188386)
- [NOG protein co-treated with Valproic Acid co-treated with dorsomorphin co-treated with 4-(5-benzo(1,3)dioxol-5-yl-4-pyridin-2-yl-1H-imidazol-2-yl)benzamide] results in increased expression of SATB2 mRNA (PMID 27188386)
- [NOG protein co-treated with Valproic Acid co-treated with dorsomorphin co-treated with 4-(5-benzo(1,3)dioxol-5-yl-4-pyridin-2-yl-1H-imidazol-2-yl)benzamide] results in increased expression of SC5D mRNA (PMID 27188386)
- [NOG protein co-treated with Valproic Acid co-treated with dorsomorphin co-treated with 4-(5-benzo(1,3)dioxol-5-yl-4-pyridin-2-yl-1H-imidazol-2-yl)benzamide] results in increased expression of SCFD2 mRNA (PMID 27188386)
- [NOG protein co-treated with Valproic Acid co-treated with dorsomorphin co-treated with 4-(5-benzo(1,3)dioxol-5-yl-4-pyridin-2-yl-1H-imidazol-2-yl)benzamide] results in increased expression of SCG2 mRNA (PMID 27188386)
- [NOG protein co-treated with Valproic Acid co-treated with dorsomorphin co-treated with 4-(5-benzo(1,3)dioxol-5-yl-4-pyridin-2-yl-1H-imidazol-2-yl)benzamide] results in increased expression of SCG3 mRNA (PMID 27188386)
- [NOG protein co-treated with Valproic Acid co-treated with dorsomorphin co-treated with 4-(5-benzo(1,3)dioxol-5-yl-4-pyridin-2-yl-1H-imidazol-2-yl)benzamide] results in increased expression of SCGB3A2 mRNA (PMID 27188386)
- [NOG protein co-treated with Valproic Acid co-treated with dorsomorphin co-treated with 4-(5-benzo(1,3)dioxol-5-yl-4-pyridin-2-yl-1H-imidazol-2-yl)benzamide] results in increased expression of SCIN mRNA (PMID 27188386)
- [NOG protein co-treated with Valproic Acid co-treated with dorsomorphin co-treated with 4-(5-benzo(1,3)dioxol-5-yl-4-pyridin-2-yl-1H-imidazol-2-yl)benzamide] results in increased expression of SCLT1 mRNA (PMID 27188386)
- [NOG protein co-treated with Valproic Acid co-treated with dorsomorphin co-treated with 4-(5-benzo(1,3)dioxol-5-yl-4-pyridin-2-yl-1H-imidazol-2-yl)benzamide] results in increased expression of SCML1 mRNA (PMID 27188386)
- [NOG protein co-treated with Valproic Acid co-treated with dorsomorphin co-treated with 4-(5-benzo(1,3)dioxol-5-yl-4-pyridin-2-yl-1H-imidazol-2-yl)benzamide] results in increased expression of SCN1A mRNA (PMID 27188386)
- [NOG protein co-treated with Valproic Acid co-treated with dorsomorphin co-treated with 4-(5-benzo(1,3)dioxol-5-yl-4-pyridin-2-yl-1H-imidazol-2-yl)benzamide] results in increased expression of SCN2B mRNA (PMID 27188386)
- [NOG protein co-treated with Valproic Acid co-treated with dorsomorphin co-treated with 4-(5-benzo(1,3)dioxol-5-yl-4-pyridin-2-yl-1H-imidazol-2-yl)benzamide] results in increased expression of SCN3A mRNA (PMID 27188386)
- [NOG protein co-treated with Valproic Acid co-treated with dorsomorphin co-treated with 4-(5-benzo(1,3)dioxol-5-yl-4-pyridin-2-yl-1H-imidazol-2-yl)benzamide] results in increased expression of SCN4B mRNA (PMID 27188386)
- [NOG protein co-treated with Valproic Acid co-treated with dorsomorphin co-treated with 4-(5-benzo(1,3)dioxol-5-yl-4-pyridin-2-yl-1H-imidazol-2-yl)benzamide] results in increased expression of SCN9A mRNA (PMID 27188386)
- [NOG protein co-treated with Valproic Acid co-treated with dorsomorphin co-treated with 4-(5-benzo(1,3)dioxol-5-yl-4-pyridin-2-yl-1H-imidazol-2-yl)benzamide] results in increased expression of SCNN1A mRNA (PMID 27188386)
- [NOG protein co-treated with Valproic Acid co-treated with dorsomorphin co-treated with 4-(5-benzo(1,3)dioxol-5-yl-4-pyridin-2-yl-1H-imidazol-2-yl)benzamide] results in increased expression of SCPEP1 mRNA (PMID 27188386)
- [NOG protein co-treated with Valproic Acid co-treated with dorsomorphin co-treated with 4-(5-benzo(1,3)dioxol-5-yl-4-pyridin-2-yl-1H-imidazol-2-yl)benzamide] results in increased expression of SCRG1 mRNA (PMID 27188386)
- [NOG protein co-treated with Valproic Acid co-treated with dorsomorphin co-treated with 4-(5-benzo(1,3)dioxol-5-yl-4-pyridin-2-yl-1H-imidazol-2-yl)benzamide] results in increased expression of SDCCAG8 mRNA (PMID 27188386)
- [NOG protein co-treated with Valproic Acid co-treated with dorsomorphin co-treated with 4-(5-benzo(1,3)dioxol-5-yl-4-pyridin-2-yl-1H-imidazol-2-yl)benzamide] results in increased expression of SDF2L1 mRNA (PMID 27188386)
- [NOG protein co-treated with Valproic Acid co-treated with dorsomorphin co-treated with 4-(5-benzo(1,3)dioxol-5-yl-4-pyridin-2-yl-1H-imidazol-2-yl)benzamide] results in increased expression of SDK1 mRNA (PMID 27188386)
- [NOG protein co-treated with Valproic Acid co-treated with dorsomorphin co-treated with 4-(5-benzo(1,3)dioxol-5-yl-4-pyridin-2-yl-1H-imidazol-2-yl)benzamide] results in increased expression of SEC22C mRNA (PMID 27188386)
- [NOG protein co-treated with Valproic Acid co-treated with dorsomorphin co-treated with 4-(5-benzo(1,3)dioxol-5-yl-4-pyridin-2-yl-1H-imidazol-2-yl)benzamide] results in increased expression of SEC24D mRNA (PMID 27188386)
- [NOG protein co-treated with Valproic Acid co-treated with dorsomorphin co-treated with 4-(5-benzo(1,3)dioxol-5-yl-4-pyridin-2-yl-1H-imidazol-2-yl)benzamide] results in increased expression of SEC61B mRNA (PMID 27188386)
- [NOG protein co-treated with Valproic Acid co-treated with dorsomorphin co-treated with 4-(5-benzo(1,3)dioxol-5-yl-4-pyridin-2-yl-1H-imidazol-2-yl)benzamide] results in increased expression of SEL1L3 mRNA (PMID 27188386)
- [NOG protein co-treated with Valproic Acid co-treated with dorsomorphin co-treated with 4-(5-benzo(1,3)dioxol-5-yl-4-pyridin-2-yl-1H-imidazol-2-yl)benzamide] results in increased expression of SEL1L mRNA (PMID 27188386)
- [NOG protein co-treated with Valproic Acid co-treated with dorsomorphin co-treated with 4-(5-benzo(1,3)dioxol-5-yl-4-pyridin-2-yl-1H-imidazol-2-yl)benzamide] results in increased expression of SELENOI mRNA (PMID 27188386)
- [NOG protein co-treated with Valproic Acid co-treated with dorsomorphin co-treated with 4-(5-benzo(1,3)dioxol-5-yl-4-pyridin-2-yl-1H-imidazol-2-yl)benzamide] results in increased expression of SELENOP mRNA (PMID 27188386)
- [NOG protein co-treated with Valproic Acid co-treated with dorsomorphin co-treated with 4-(5-benzo(1,3)dioxol-5-yl-4-pyridin-2-yl-1H-imidazol-2-yl)benzamide] results in increased expression of SELENOW mRNA (PMID 27188386)
- [NOG protein co-treated with Valproic Acid co-treated with dorsomorphin co-treated with 4-(5-benzo(1,3)dioxol-5-yl-4-pyridin-2-yl-1H-imidazol-2-yl)benzamide] results in increased expression of SEMA3C mRNA (PMID 27188386)
- [NOG protein co-treated with Valproic Acid co-treated with dorsomorphin co-treated with 4-(5-benzo(1,3)dioxol-5-yl-4-pyridin-2-yl-1H-imidazol-2-yl)benzamide] results in increased expression of SEMA3E mRNA (PMID 27188386)
- [NOG protein co-treated with Valproic Acid co-treated with dorsomorphin co-treated with 4-(5-benzo(1,3)dioxol-5-yl-4-pyridin-2-yl-1H-imidazol-2-yl)benzamide] results in increased expression of SEPTIN4 mRNA (PMID 27188386)
- [NOG protein co-treated with Valproic Acid co-treated with dorsomorphin co-treated with 4-(5-benzo(1,3)dioxol-5-yl-4-pyridin-2-yl-1H-imidazol-2-yl)benzamide] results in increased expression of SEPTIN6 mRNA (PMID 27188386)
- [NOG protein co-treated with Valproic Acid co-treated with dorsomorphin co-treated with 4-(5-benzo(1,3)dioxol-5-yl-4-pyridin-2-yl-1H-imidazol-2-yl)benzamide] results in increased expression of SEPTIN8 mRNA (PMID 27188386)
- [NOG protein co-treated with Valproic Acid co-treated with dorsomorphin co-treated with 4-(5-benzo(1,3)dioxol-5-yl-4-pyridin-2-yl-1H-imidazol-2-yl)benzamide] results in increased expression of SERPINB9 mRNA (PMID 27188386)
- [NOG protein co-treated with Valproic Acid co-treated with dorsomorphin co-treated with 4-(5-benzo(1,3)dioxol-5-yl-4-pyridin-2-yl-1H-imidazol-2-yl)benzamide] results in increased expression of SERPINE1 mRNA (PMID 27188386)
- [NOG protein co-treated with Valproic Acid co-treated with dorsomorphin co-treated with 4-(5-benzo(1,3)dioxol-5-yl-4-pyridin-2-yl-1H-imidazol-2-yl)benzamide] results in increased expression of SERPINI1 mRNA (PMID 27188386)
- [NOG protein co-treated with Valproic Acid co-treated with dorsomorphin co-treated with 4-(5-benzo(1,3)dioxol-5-yl-4-pyridin-2-yl-1H-imidazol-2-yl)benzamide] results in increased expression of SERTAD4 mRNA (PMID 27188386)
- [NOG protein co-treated with Valproic Acid co-treated with dorsomorphin co-treated with 4-(5-benzo(1,3)dioxol-5-yl-4-pyridin-2-yl-1H-imidazol-2-yl)benzamide] results in increased expression of SETD7 mRNA (PMID 27188386)
- [NOG protein co-treated with Valproic Acid co-treated with dorsomorphin co-treated with 4-(5-benzo(1,3)dioxol-5-yl-4-pyridin-2-yl-1H-imidazol-2-yl)benzamide] results in increased expression of SETD9 mRNA (PMID 27188386)
